Notch signaling: its roles and therapeutic potential in hematological malignancies
Notch signaling: its roles and therapeutic potential in hematological malignancies. Yisu Gu, et al. Oncotarget. 2016 May 17;7(20):29804-29823. PMC5045435, F1

Notch receptors have an extracellular domain comprising a variable number of epidermal growth factor (EGF)-like repeats (36 for Notch1-2, 34 for Notch3 and 29 for Notch4) and three Lin-12 Notch repeats (LNR). Ligand binding triggers sequential receptor cleavages involving ADAM family metalloproteases and the γ-secretase complex, ultimately leading to the cytoplasmic release of the intracellular domain (NICD). This comprises a RAM domain, six ankyrin repeats between two nuclear localization sequences (NLS) and a transactivation domain. A PEST sequence is also present at the C-terminus of all four Notch receptors, with a transactivation domain present in Notch1-2. After cytoplasmic release, this intracellular domain translocates into the nucleus where it exerts its transcriptional activity. Both Delta-like and Jagged ligands comprise of Delta-serrate-Lag2 (DSL) domains followed by a variable number of EGF-like repeats (8 for Delta-like1 and 4, and 6 for Delta-like3), with an additional cysteine-rich domain present in Jagged ligands. The Jagged ligands both have 18 EGF-like repeats.
